Organism: Homo sapiens
Category: Metabolite Pathway / Metabolic

Compounds and other labels in the diagram:
Amino acids; Protein

Pathway: Tasonermin Drug Metabolism (SMP0128942)